Pathway: adenosylcobalamin biosynthesis
Organism: Rhizobium leguminosarum bv. trifolii (strain WSM2304)

Class: Cofactor biosynthesis

Member: Cobyric acid synthase, gene cobQ (Rleg2_2137), UniProt B5ZT17
  Function: Catalyzes amidations at positions B, D, E, and G on adenosylcobyrinic A,C-diamide. NH(2) groups are provided by glutamine, and one molecule of ATP is hydrogenolyzed for each amidation.
  Evidence for the pathway: by sequence model

Sub-pathway: adenosylcobalamin from cob(II)yrinate a,c-diamide
Step 7 of 7: Adenosylcobinamide-GDP ribazoletransferase, gene cobS (Rleg2_2082), UniProt B5ZSC5, EC 2.7.8.26
  alpha-ribazole + adenosylcob(III)inamide-GDP = adenosylcob(III)alamin + GMP + H(+) [RHEA:16049]
  alpha-ribazole 5'-phosphate + adenosylcob(III)inamide-GDP = adenosylcob(III)alamin 5'-phosphate + GMP + H(+) [RHEA:23560]
  Cofactors: Mg(2+)
  Location: Cell inner membrane; Multi-pass membrane protein
  Evidence for the pathway: by sequence model
